Xelafaslatide (USAN/INN)
KEGG drug D13325

## Properties
- Formula: C71H100N18O16
- Exact mass: 1460.7565
- Mol weight: 1461.66
- Type: Peptide
- Sequence: HHIYLGAVNY IY

## Efficacy
- Fas receptor antagonist

## Targets
- TNFRSF6 (FAS, CD95)

## Pathways of the targets
- Apoptosis (hsa04210)
- Necroptosis (hsa04217)
- Natural killer cell mediated cytotoxicity (hsa04650)
- TNF signaling pathway (hsa04668)

## Classification
- Target-based classification of drugs > Signaling molecules and receptors > Cytokine receptors > Tumor necrosis factor receptors > TNFRSF6 (FAS, CD95)

## Comment
- Treatment for macula-off rhegmatogenous retinal detachment, geographic atrophy associated with age-related macular degeneration and open-angle glaucoma

## Cross-references
- CAS: 2040964-58-5
- PubChem: 528403398
